Relations of Homo sapiens ERI1 in Comparative Toxicogenomics Database, through Pathway Commons

ERI1 is affected by 2,3,7,8-tetrachlorodibenzodioxine [PMID 22574217]; aflatoxin B1 [PMID 30157460]; all-trans-retinoic acid [PMID 23724009, 33167477]; avobenzone [PMID 31016361]; benzo[a]pyrene [PMID 27901495]; copper(II) sulfate [PMID 19549813]; diazinon [PMID 22964155]; diuron [PMID 35967413]; ivermectin [PMID 32959892]; lead(0) [PMID 28903495]; nickel atom [PMID 24768652, 25583101]; paracetamol [PMID 21420995]; ribonucleotide; sunitinib [PMID 31533062]; tanespimycin [PMID 31370342]; trichostatin A [PMID 28542535]; valproic acid [PMID 17963808, 25979313, 28001369, 29154799]; vorinostat [PMID 27188386].